Receptor: Il1rap+Il1rl1
Organism: Mus musculus

Ligands in cell-cell communication lists:
1. Il33 (Interleukin-33): listed by LIANA mouse consensus